RHEA:73067: mannosyl-glycoprotein endo-beta-N-acetylglucosaminidase

Enzyme classification: EC 3.2.1.96, mannosyl-glycoprotein endo-beta-N-acetylglucosaminidase
Equation: an N(4)-(oligosaccharide-(1->3)-[oligosaccharide-(1->6)]-beta-D-Man-(1->4)-beta-D-GlcNAc-(1->4)-beta-D-GlcNAc)-L-asparaginyl-[protein] + H2O = an oligosaccharide-(1->3)-[oligosaccharide-(1->6)]-beta-D-Man-(1->4)-D-GlcNAc + N(4)-(N-acetyl-beta-D-glucosaminyl)-L-asparaginyl-[protein]
Left side:
- an N(4)-(oligosaccharide-(1->3)-[oligosaccharide-(1->6)]-beta-D-Man-(1->4)-beta-D-GlcNAc-(1->4)-beta-D-GlcNAc)-L-asparaginyl-[protein]: GENERIC:18176; reactive part an N(4)-(oligosaccharide-(1->3)-[oligosaccharide-(1->6)]-beta-D-Man-(1->4)-beta-D-GlcNAc-(1->4)-alpha-D-GlcNAc)-L-asparaginyl residue (CHEBI:192714)
- H2O [water]: CHEBI:15377; formula H2O, charge 0; SMILES O
Right side:
- an oligosaccharide-(1->3)-[oligosaccharide-(1->6)]-beta-D-Man-(1->4)-D-GlcNAc [an oligosaccharide-(1→3)-[oligosaccharide-(1→6)]-β-D-Man-(1→4)-D-GlcNAc]: CHEBI:192715; formula C14H23NO11R2, charge 0; SMILES *OC[C@H]1O[C@@H](O[C@H]2[C@H](O)[C@@H](NC(C)=O)C(O)O[C@@H]2CO)[C@@H](O)[C@@H](O*)[C@@H]1O
- N(4)-(N-acetyl-beta-D-glucosaminyl)-L-asparaginyl-[protein]: GENERIC:12603; reactive part N(4)-(N-acetyl-beta-D-glucosyl)-L-asparagine residue (CHEBI:132248)
Reaction SMILES (left to right): *N[C@@H](CC(=O)N[C@@H]1O[C@H](CO)[C@@H](O[C@@H]2O[C@H](CO)[C@@H](O[C@@H]3O[C@H](CO*)[C@@H](O)[C@H](O*)[C@@H]3O)[C@H](O)[C@H]2NC(C)=O)[C@H](O)[C@H]1NC(C)=O)C(*)=O.[H]O[H]>>*OC[C@H]1O[C@@H](O[C@H]2[C@H](O)[C@@H](NC(C)=O)C(O)O[C@@H]2CO)[C@@H](O)[C@@H](O*)[C@@H]1O.*N[C@@H](CC(=O)N[C@@H]1O[C@H](CO)[C@@H](O)[C@H](O)[C@H]1NC(C)=O)C(*)=O
Status: approved, chemically balanced.
Cross-references: MetaCyc 3.2.1.96-RXN

Enzymes curated in Swiss-Prot (36 proteins, 33 organisms):
- Arabidopsis thaliana (Mouse-ear cress): ENGASE1, Cytosolic endo-beta-N-acetylglucosaminidase 1 (F4JZC2; experimental; PMID:21597164, PMID:21796445); ENGASE2, Cytosolic endo-beta-N-acetylglucosaminidase 2 (Q9SRL4; experimental; PMID:21597164, PMID:21796445)
- Bifidobacterium longum subsp. infantis (strain ATCC 15697 / DSM 20088 / JCM 1222 / NCTC 11817 / S12): Blon_2468, Endo-beta-N-acetylglucosaminidase (B7GPC7; experimental; PMID:22745059)
- Corynebacterium mustelae: cm49, Endo-beta-N-acetylglucosaminidase Cm49 (A0A0G3GW68; physiological direction left-to-right; experimental; PMID:39437779, PMID:40610417)
- Corynebacterium pseudotuberculosis (strain C231): cp40, Endo-beta-N-acetylglucosaminidase Cp40 (D9QCR3; physiological direction left-to-right; experimental; PMID:27821068, PMID:39437779)
- Corynebacterium rouxii: cr39, Endo-beta-N-acetylglucosaminidase Cr39 (A0ABU3PQ43; physiological direction left-to-right; experimental; PMID:39437779)
- Corynebacterium silvaticum: cs43, Endo-beta-N-acetylglucosaminidase Cs43 (A0ACD4PY63; physiological direction left-to-right; experimental; PMID:39437779)
- Corynebacterium ulcerans (strain FRC58): cu43, Endo-beta-N-acetylglucosaminidase Cu43 (A0ABM5U395; physiological direction left-to-right; experimental; PMID:39437779, PMID:40610417)
- Gallus gallus (Chicken): ENGASE, Cytosolic endo-beta-N-acetylglucosaminidase (P0C7A1; physiological direction left-to-right; experimental; PMID:16721662, PMID:9498561)
- Homo sapiens (Human): ENGASE, Cytosolic endo-beta-N-acetylglucosaminidase (Q8NFI3; physiological direction left-to-right; experimental; PMID:39116872, PMID:20668520)
- Mus musculus (Mouse): Engase, Cytosolic endo-beta-N-acetylglucosaminidase (Q8BX80; physiological direction left-to-right; experimental; PMID:32782141)
- Rattus norvegicus (Rat): Engase, Cytosolic endo-beta-N-acetylglucosaminidase (D4AE03; physiological direction left-to-right; experimental; PMID:7378051)
- Streptococcus pyogenes serotype M1: endoS, Endo-beta-N-acetylglucosaminidase EndoS (Q99Y92; experimental; PMID:11406581, PMID:18182097, PMID:22551167, PMID:22747414, PMID:24668806, PMID:26156869, PMID:29760474, PMID:30102520, PMID:36973249)
- Streptococcus pyogenes serotype M49: endoS2, Endo-beta-N-acetylglucosaminidase EndoS2 (T1WGN1; experimental; PMID:26156869, PMID:27288408, PMID:30937380, PMID:36973249)
- Bacillus subtilis (strain 168): lytD, Beta-N-acetylglucosaminidase (P39848)
- Danio rerio (Zebrafish) (Brachydanio rerio): engase, Cytosolic endo-beta-N-acetylglucosaminidase (A1L251; by similarity)
- Elizabethkingia meningoseptica (Chryseobacterium meningosepticum): endOF1, Endo-beta-N-acetylglucosaminidase F1 (P36911); endOF2, Endo-beta-N-acetylglucosaminidase F2 (P36912); endOF3, Endo-beta-N-acetylglucosaminidase F3 (P36913)
- Flavobacterium sp. (strain SK1022): Endo-beta-N-acetylglucosaminidase (P80036)
- Staphylococcus aureus: atl, Bifunctional autolysin (P0C5Z8)
- Staphylococcus aureus (strain COL): atl, Bifunctional autolysin (Q5HH31)
- Staphylococcus aureus (strain MRSA252): atl, Bifunctional autolysin (Q6GI31)
- Staphylococcus aureus (strain MSSA476): atl, Bifunctional autolysin (Q6GAG0)
- Staphylococcus aureus (strain MW2): atl, Bifunctional autolysin (Q8NX96)
- Staphylococcus aureus (strain Mu3 / ATCC 700698): atl, Bifunctional autolysin (A7X0T9)
- Staphylococcus aureus (strain Mu50 / ATCC 700699): atl, Bifunctional autolysin (Q931U5)
- Staphylococcus aureus (strain N315): atl, Bifunctional autolysin (Q99V41)
- Staphylococcus aureus (strain NCTC 8325 / PS 47): atl, Bifunctional autolysin (Q2FZK7)
- Staphylococcus epidermidis: atl, Bifunctional autolysin (O33635)
- Staphylococcus epidermidis (strain ATCC 12228 / FDA PCI 1200): atl, Bifunctional autolysin (Q8CPQ1)
- Staphylococcus epidermidis (strain ATCC 35984 / DSM 28319 / BCRC 17069 / CCUG 31568 / BM 3577 / RP62A): atl, Bifunctional autolysin (Q5HQB9)
- Streptococcus dysgalactiae: endoSd, Endo-beta-N-acetylglucosaminidase EndoSd (A0A191T6Q6; curator inference; PMID:27200457)
- Streptococcus pneumoniae (strain ATCC BAA-255 / R6): lytB, Putative endo-beta-N-acetylglucosaminidase (P59206)
- Streptococcus pneumoniae serotype 4 (strain ATCC BAA-334 / TIGR4): lytB, Putative endo-beta-N-acetylglucosaminidase (P59205)
- Streptomyces plicatus: Endo-beta-N-acetylglucosaminidase H (P04067)

Literature: PMID:7378051, PMID:4204553, PMID:389, PMID:4152561, PMID:486141, PMID:1027432
